Polylysine
organism not stated, Comparative Toxicogenomics Database, MeSH D011107

Effects on cell and tissue processes:
- Polylysine analog results in increased cell population proliferation, in Bone Marrow (PMID 7992551)
- Polylysine analog results in increased cell population proliferation, in Intestine, Small (PMID 7992551)
- Polylysine analog results in increased cell population proliferation, in Lymphocytes, Cells, Cultured (PMID 7992551)
